# The Parasitophorous Vacuole Membrane Protein (Pfs16) Family (TC 9.B.451)

Transporter Classification Database family. Class 9: Incompletely Characterized Transport Systems; subclass 9.B: Putative transport proteins.

The Parasitophorous Vacuole Membrane Protein (Pfs16) Family It is involved in male gametogenesis and is required for exflagellation of male gametocytes. It may play a role in parasite transmission in the mosquito and binds to the mosquito vector midgut (Niu et al. 2021). Plasmodium parasitophorous vacuole membrane protein Pfs16 promotes malaria transmission by silencing mosquito immunity (Ramelow et al. 2023). Antibodies against Pfs16 partially reduce parasite transmission during the mosquito vector stage, resulting in a significant reduction in the number of oocysts.